# IVD deficiency
KEGG variant 3712v1, Homo sapiens
Type: Loss of function
Gene: IVD  isovaleryl-CoA dehydrogenase

[Variations]
  mutations; OmimVar: 607036

[Networks]
  Valine, leucine and isoleucine degradation (nt06024)

[Diseases]
  Isovaleric acidemia (H00173)

[References]
  Vockley J et al. Molecular characterization of four different classes of mutations in the isovaleryl-CoA dehydrogenase gene responsible for isovaleric acidemia. Am J Hum Genet 49:147-57 (1991) PMID:2063866
